Benzoate degradation in an organism that the file does not name
Subsystem of OptFlux repository model iCyj826, a genome-scale metabolic model of an organism that the file does not name. It holds 2 reactions and 2 genes.
The model file names no subsystems; reactions are grouped by the subsystem or pathway that their identifiers have in BiGG, VMH, KEGG or MetaCyc, so a group may be only a fragment of its pathway.

1. 2-Hydroxy-2-hydropyrone-4,6-dicarboxylate lyase (decyclizing) (rxn03097), EC 5.5.1.1
   4-Carboxy-2-hydroxymuconate semialdehyde => 2-Hydroxy-2-hydropyrone-4,6-dicarboxylate  (cytosol)
   Genes: Cyan7822_0117

2. 4-Carboxymuconolactone carboxy-lyase (rxn02483), EC 4.1.1.44
   H+ + 4-Carboxymuconolactone => CO2 + 3-oxoadipate-enol-lactone  (cytosol)
   Genes: Cyan7822_6013

Genes: Cyan7822_0117, Cyan7822_6013